BARD1 signaling events
Signed pathway graph from NCI-PID. Organism: Homo sapiens.

- BARD1 activates or gives rise to (+) BARD1
- ATM activates or gives rise to (+) FANCD2
- ATR activates or gives rise to (+) FA complex; FANCD2
- FANCD2 promotes (+) DNA damage checkpoint (process)
- BARD1/EWS is a complex of EWS-Fli1, EWSR1, BARD1
- BARD1/EWS-Fli1 is a complex of EWS-Fli1, EWSR1, BARD1
- BRCA1/BACH1 is a complex of BACH1, BRCA1
- BRCA1/BACH1/BARD1 is a complex of BARD1, BRCA1/BACH1
- BRCA1/BARD1/Ubiquitin promotes (+) protein autoubiquitination (process)
- CDK2/Cyclin E1 activates or gives rise to (+) BRCA1/BARD1
- BARD1/CSTF1 is a complex of CSTF1, BARD1
- BARD1/CSTF1 suppresses (-) mRNA polyadenylation (process)
- BARD1/CSTF1/BRCA1 is a complex of BRCA1, BARD1/CSTF1
- BARD1/DNA-PK is a complex of DNA-PK, BARD1
- BARD1/DNA-PK/p53 is a complex of TP53, BARD1/DNA-PK
- NPM1 promotes (+) protein ubiquitination (process)
- BRCA1/BACH1/BARD1/TopBP1 is a complex of DNA damage, TOPBP1, BRCA1/BACH1/BARD1
- BRCA1/BARD1 is a complex of ATM, BARD1, BRCA1, BRCA1/BARD1/CTIP
- BRCA1/BARD1 activates or gives rise to (+) FA complex/FANCD2/Ubiquitin; BRCA1/BARD1
- BRCA1/BARD1 promotes (+) protein ubiquitination (process); protein autoubiquitination (process)
- BRCA1/BARD1/DNA-directed RNA polymerase II holoenzyme is a complex of DNA-directed RNA polymerase II holoenzyme, BRCA1/BARD1
- BRCA1/BARD1/UbcH5C is a complex of UBE2D3, BRCA1/BARD1
- FA complex/FANCD2/Ubiquitin is a complex of FA complex, FANCD2
- FA complex/FANCD2/Ubiquitin promotes (+) DNA repair (process)
- BRCA1/BARD1/RAD51/PCNA is a complex of PCNA, RAD51, BRCA1/BARD1
- BRCA1/BARD1/RAD51/PCNA promotes (+) DNA repair (process)
- BRCA1/BARD1/UbcH7 is a complex of UBE2L3, BRCA1/BARD1
- BRCA1/BARD1/p53 is a complex of ATR, DNA damage, TP53, BRCA1/BARD1
- BRCA1/BARD1/p53 suppresses (-) G1/S transition of mitotic cell cycle (process)
- BRCA1/BARD1/CTIP is a complex of BRCA1/BARD1, RBBP8
- BRCA1/BARD1/CTIP/M/R/N Complex is a complex of ATM, DNA damage, M/R/N Complex, BRCA1/BARD1/CTIP
- RBBP8 is released or formed from BRCA1/BARD1/CTIP

Genes (17): ATM, ATR, BACH1, BARD1, BRCA1, CDK2, CSTF1, EWSR1, FANCD2, NPM1, PCNA, RAD51, RBBP8, TOPBP1, TP53, UBE2D3, UBE2L3